FOXQ1: pathway-derived functional interactions
Reactome functional interaction network. Organism: Homo sapiens.

FOXQ1 is acted on by [expression control] FOXA1.